MXRA5 (Homo sapiens): relations recorded in Comparative Toxicogenomics Database
This database curates links between chemicals and genes. Its gene-to-gene pairs are inferred by rule, often only because both genes are linked to the same chemical, so the cited papers may not show a direct effect.

MXRA5 has its expression controlled by INS [PMID 28628672]; NOG [PMID 27188386].
MXRA5 has its state changed by CXCL8 [PMID 25435355, 28238931]; HSPA1A [PMID 25435355, 31730894].
MXRA5 is affected by 17alpha-ethynylestradiol [PMID 20170705, 26865667]; 17beta-estradiol [PMID 20660070]; 2,2',5,5'-tetrachlorobiphenyl [PMID 36804509]; 3,4-dichloroaniline [PMID 24172598]; 3-isobutyl-1-methyl-7H-xanthine [PMID 28628672]; Aflatoxin B2 alpha [PMID 30157460]; Arsenic [PMID 32525701]; CGP 52608 [PMID 28238834]; S-(1,2-dichlorovinyl)-L-cysteine [PMID 33725128]; all-trans-retinoic acid [PMID 21934132]; azathioprine [PMID 19192274]; benzo[a]pyrene [PMID 25435355, 27901495]; bis(2-ethylhexyl) phthalate [PMID 31163220]; bisphenol A [PMID 20170705, 28628672]; bisphenol F [PMID 28628672]; calcitriol [PMID 26485663]; carbamazepine [PMID 25979313]; crocidolite asbestos [PMID 25351596]; dexamethasone [PMID 28628672]; dorsomorphin [PMID 27188386]; doxorubicin [PMID 29803840, 30031762]; folic acid [PMID 21867686]; fulvestrant [PMID 31601247]; genistein [PMID 26865667]; indometacin [PMID 28628672].
MXRA5 is affected by methotrexate [PMID 19192274]; paracetamol [PMID 26690555]; permethrin [PMID 37047231]; phenylmercury acetate [PMID 26272509, 27188386]; piroxicam [PMID 19192274]; progesterone [PMID 20660070, 21795739, 23012394]; silicon dioxide [PMID 25351596]; sodium arsenite [PMID 34032870]; sodium aurothiomalate [PMID 19192274]; sodium dodecyl sulfate [PMID 31734321]; testosterone enanthate [PMID 17440010]; trichostatin A [PMID 24935251]; troglitazone [PMID 19140230]; tungsten molecular entity [PMID 28666766]; valproic acid [PMID 23179753, 24383497, 25979313, 26272509, 27188386].
MXRA5 is in a complex with RORA.